Hypoxia-inducible factor-2 alpha inhibitor
KEGG drug group DG03327

## Class
- Antineoplastic

## Members
- D11954  Belzutifan (JAN/USAN/INN)  <JP/US>
- D13003  Imdatifan (USAN/INN)
